Organism: Homo sapiens
Source: CollecTRI2
Regulator class: transcription cofactor
Content: signed links from curated resources and from text mining of abstracts (ExTRI2); counts in brackets are statements of an increase or a decrease

Activated targets (12):
- RBFOX2 (RNA binding fox-1 homolog 2): ExTRI2; PMID 16460827
- ELK1 (ETS transcription factor ELK1): ExTRI2 (2 up, 0 down); PMID 15920481, 16713578
- PPARG (peroxisome proliferator activated receptor gamma): ExTRI2; PMID 15123625
- RHOA (ras homolog family member A): ExTRI2 (4 up, 0 down); PMID 20383141, 22159222, 22235332
- GTF2IRD1 (GTF2I repeat domain containing 1): ExTRI2; PMID 23145142
- EPHA5 (EPH receptor A5): ExTRI2; PMID 37481078
- PTEN (phosphatase and tensin homolog): ExTRI2; PMID 24344134
- DPH1 (diphthamide biosynthesis 1): ExTRI2; PMID 33057331
- NR3C1 (nuclear receptor subfamily 3 group C member 1): ExTRI2; PMID 15171715
- SP7 (Sp7 transcription factor): ExTRI2 (2 up, 0 down); PMID 17623776
- HOXB1 (homeobox B1): ExTRI2 (2 up, 0 down); PMID 16675951
- TXNIP (thioredoxin interacting protein): ExTRI2; PMID 37095099

Repressed targets (28):
- CDKN1A (cyclin dependent kinase inhibitor 1A): ExTRI2 (1 up, 3 down); PMID 22509363, 29137325, 16460827
- MYC (MYC proto-oncogene, bHLH transcription factor): ExTRI2; PMID 37878724
- NIPSNAP1 (nipsnap homolog 1): ExTRI2; PMID 37340421
- MYCN (MYCN proto-oncogene, bHLH transcription factor): TRRUST; PMID 21123453
- CCND1 (cyclin D1): ExTRI2 (0 up, 2 down); PMID 26708148, 26104705
- BMAL1 (basic helix-loop-helix ARNT like 1): ExTRI2; PMID 27339797
- BCL2 (BCL2 apoptosis regulator): ExTRI2 (3 up, 2 down); PMID 17082179, 19549844, 31375684
- MAPK8 (mitogen-activated protein kinase 8): ExTRI2; PMID 26212014
- STAT2 (signal transducer and activator of transcription 2): ExTRI2; PMID 32200350
- NPAS2 (neuronal PAS domain protein 2): ExTRI2; PMID 27339797
- ACE2 (angiotensin converting enzyme 2): ExTRI2 (0 up, 2 down); PMID 32851183
- CDKN2B (cyclin dependent kinase inhibitor 2B): ExTRI2 (0 up, 2 down); PMID 24618291, 19419955, 29137325
- FLI1 (Fli-1 proto-oncogene, ETS transcription factor): ExTRI2; PMID 16148010
- AR (androgen receptor): ExTRI2, TRRUST (2 up, 2 down); PMID 11117529, 11477070, 12612053, 25434787, 12077349, 9920921
- CDK4 (cyclin dependent kinase 4): ExTRI2; PMID 26708148
- CLOCK (clock circadian regulator): ExTRI2 (0 up, 2 down); PMID 27339797
- CDK8 (cyclin dependent kinase 8): ExTRI2; PMID 26708148
- IRF5 (interferon regulatory factor 5): ExTRI2; PMID 32200350
- LRRN3 (leucine rich repeat neuronal 3): TRRUST; PMID 21908575
- MUC1 (mucin 1, cell surface associated): ExTRI2, TRRUST (0 up, 2 down); PMID 17717071
- CEBPD (CCAAT enhancer binding protein delta): ExTRI2 (0 up, 6 down); PMID 20426839, 17471507
- STAT4 (signal transducer and activator of transcription 4): ExTRI2 (0 up, 3 down); PMID 12716907
- IRF7 (interferon regulatory factor 7): ExTRI2; PMID 32200350
- NDRG2 (NDRG family member 2): ExTRI2 (0 up, 4 down); PMID 17050536, 18455888, 24492480
- CCND3 (cyclin D3): ExTRI2; PMID 26708148
- CHKA (choline kinase alpha): ExTRI2; PMID 20551174
- CDK6 (cyclin dependent kinase 6): ExTRI2; PMID 26708148
- STAT1 (signal transducer and activator of transcription 1): ExTRI2; PMID 32200350

Targets with no sign in the literature, given a negative sign by the database's default rules (6):
- XBP1 (X-box binding protein 1): ExTRI2; PMID 20408817
- BGLAP (bone gamma-carboxyglutamate protein): ExTRI2; PMID 9256341
- DEFB1 (defensin beta 1): ExTRI2; PMID 30575780
- JUN (Jun proto-oncogene, AP-1 transcription factor subunit): ExTRI2; PMID 12077349
- LEP (leptin): ExTRI2; PMID 11068878
- TOP1 (DNA topoisomerase I): ExTRI2; PMID 18846224

Regulator: PIAS2 (protein inhibitor of activated STAT 2)
